Pathways of fatty acid elongation, LCB, and sphingolipid synthesis in S
Tsc13p Is Required for Fatty Acid Elongation and Localizes to a Novel Structure at the Nuclear-Vacuolar Interface in Saccharomyces cerevisiae. Sepp D. Kohlwein, et al. Mol Cell Biol. 2001 Jan;21(1):109-125. PMC88785, F1

Pathways of fatty acid elongation, LCB, and sphingolipid synthesis in S. cerevisiae. Palmitoyl-CoA is synthesized from acetyl-CoA and malonyl-CoA by soluble FAS. Palmitoyl-CoA is elongated to a C26 VLCFA by a membrane-associated fatty acid elongating system (A, left branch). Each cycle of elongation requires four successive reactions and lengthens the growing fatty acid by two carbon units; condensation of malonyl-CoA with the acyl-CoA substrate, reduction of the 3-ketoacyl-CoA, dehydration of the 3-hydroxyacyl-CoA, and reduction of the trans-2,3-acyl-CoA. Although the intermediates and the product of the elongation cycle are shown as CoA derivatives, this has not yet been experimentally confirmed. The organization of the elongating enzymes with respect to each other is unknown. The LCBs are synthesized by the pathway shown in the right branch of panel A; the pathway for the conversion of ceramide to mature sphingolipids is shown in panel B.

Text mining of the figure suggests these Homo sapiens genes: BCL2A1, RYR1, TSC2, FAS, SPTLC1, SPTLC2, TSC1, MIP, GLI3
